Reaction: D-erythritol-1-phosphate 2-oxidoreductase
KEGG reaction R11341

Equation:
D-Erythritol 1-phosphate + NADP+ <=> D-Erythrulose 1-phosphate + NADPH + H+

Compounds:
* NADPH (C00005, C21H30N7O17P3)
* NADP+ (C00006, C21H29N7O17P3)
* H+ (C00080, H)
* D-Erythrulose 1-phosphate (C21285, C4H9O7P)
* D-Erythritol 1-phosphate (C21294, C4H11O7P)

Substrate-product pairs:
* D-Erythrulose 1-phosphate / D-Erythritol 1-phosphate (RC00089)

Enzymes:
* D-erythritol 1-phosphate dehydrogenase (EC 1.1.1.402)

Cross-references:
* RHEA: 49623
